Pathway: L-valine biosynthesis
Organism: Synechococcus sp. (strain CC9605)

Class: Amino-acid biosynthesis

Sub-pathway: L-valine from pyruvate
Step 2 of 4: Ketol-acid reductoisomerase (NADP(+)), gene ilvC (Syncc9605_0839), UniProt Q3ALC5, EC 1.1.1.86
  (2R)-2,3-dihydroxy-3-methylbutanoate + NADP(+) = (2S)-2-acetolactate + NADPH + H(+) [RHEA:22068]
  (2R,3R)-2,3-dihydroxy-3-methylpentanoate + NADP(+) = (S)-2-ethyl-2-hydroxy-3-oxobutanoate + NADPH + H(+) [RHEA:13493]
  Cofactors: Mg(2+)
  Evidence for the pathway: by sequence model
Step 3 of 4: Dihydroxy-acid dehydratase, gene ilvD (Syncc9605_1260), UniProt Q3AK67, EC 4.2.1.9
  (2R)-2,3-dihydroxy-3-methylbutanoate => 3-methyl-2-oxobutanoate + H2O [RHEA:24809]
  (2R,3R)-2,3-dihydroxy-3-methylpentanoate => (S)-3-methyl-2-oxopentanoate + H2O [RHEA:27694]
  Cofactors: [2Fe-2S] cluster, Mg(2+)
  Evidence for the pathway: by sequence model
